Skor1 (MGI:MGI:2443473)
Organism: Mus musculus
Type: Gene Ontology causal activity model

Annotated activities:
- Skor1 acts causally upstream of or within negative regulation of DNA-templated transcription [direct assay: PMID 15528197]
- Skor1 has protein binding; input Lbx1 [physical interaction: PMID 15528197]
- Skor1 has protein binding; input Zbtb16 [physical interaction: PMID 15528197]
Other statements:
- Skor1 (located in nucleus) [direct assay: PMID 15528197]
- Skor1 (part of transcription regulator complex) [direct assay: PMID 15528197]